# ABF4 regulon

Organism: Arabidopsis thaliana
Source: AGRIS AtRegNet

Targets (4):
- PHV (AT1G30490), Homeobox-leucine zipper family protein / lipid-binding START domain-containing protein: direct, Taylor-Teeples et al. 2014, PMID 25533953
- BGLU46 (AT1G61820), beta glucosidase 46: direct, Taylor-Teeples et al. 2014, PMID 25533953
- IRX9 (AT2G37090), Nucleotide-diphospho-sugar transferases superfamily protein: direct, Taylor-Teeples et al. 2014, PMID 25533953
- LAC17 (AT5G60020), laccase 17: direct, Taylor-Teeples et al. 2014, PMID 25533953

Regulator gene: AT3G19290, ABRE binding factor 4
